TREML5P (Homo sapiens): relations recorded in Comparative Toxicogenomics Database

TREML5P is affected by benzo[a]pyrene [PMID 27901495].